Pathway figure: PCOS–disease subnetwork 28
Paper: Protein–Protein Interaction Network Analysis Reveals Several Diseases Highly Associated with Polycystic Ovarian Syndrome. Balqis Ramly, et al. Int J Mol Sci. 2019 Jun;20(12):2959. PMC6627153, Figure 6
Possible Homo sapiens genes, matched automatically to the figure's text: HSPA1A, DNAJB1, STUB1, PPP1R10, TOX4, HSPA4, MCL1, HNRNPD, PPP1CB, PTBP1, HUWE1, E2F1, MYH9, MDM2, JUN, MAPK9, BBS1, BBIP1, BBS2, CREB5, BBS7, ATF7, TTC8, NFATC2, TRIM33

Caption: PCOS–disease subnetwork 28. Shared proteins and shared pathway (mitophagy) between PCOS and hypertension were identified from this subnetwork. Different coloring of nodes and lines represents PCOS-related proteins (red), shared proteins (orange), PCOS–disease interactions (blue), and protein–pathway interactions (green). Circle nodes refer to PCOS-related proteins, triangle node refers to disease, and square node refers to pathway.
